# tRNA (uracil-5-)-methyltransferase (trmA, b3965, UniProt P23003); also called tRNA(M-5-U54)-methyltransferase, RUMT

Organism: Escherichia coli K-12 MG1655
EC: 2.1.1.-, 2.1.1.35
General function: Involved in tRNA (uracil-5-)-methyltransferase activity
Specific function: Catalyzes the formation of 5-methyl-uridine at position 54 (M-5-U54) in all tRNAs

## Metabolites
S-Adenosylhomocysteine

## Gene Ontology
Function: catalytic activity; methyltransferase activity; RNA methyltransferase activity; S-adenosylmethionine-dependent methyltransferase activity; transferase activity; transferase activity, transferring one-carbon groups; tRNA (uracil-5-)-methyltransferase activity
Process: cellular macromolecule metabolic process; macromolecule metabolic process; metabolic process; ncRNA metabolic process; RNA metabolic process; RNA processing; tRNA metabolic process; tRNA processing

## References
PMID 8265357, PMID 9278503, PMID 1999392, PMID 1447162, PMID 16738553, PMID 2999071, PMID 6247318